MNXR144807: Anteisobranched, glucose lipoteichoic acid synthesis

Reaction: Anteisobranched, glucose lipoteichoic acid (MNXM16091) = 5.9e-05 Anteisoheptadecanoyllipoteichoic acid (n=24), linked, glucose substituted (MNXM8307) + 5.94e-05 Anteisopentadecanoyllipoteichoic acid (n=24), linked, glucose substituted (MNXM8311)
Not balanced or not checked.

The same reaction in each source database:
- ModelSEED rxn12476 (Anteisobranched, glucose lipoteichoic acid synthesis): 5.9e-05 Anteisoheptadecanoyllipoteichoic acid (n=24), linked, glucose substituted + 5.94e-05 Anteisopentadecanoyllipoteichoic acid (n=24), linked, glucose substituted = Anteisobranched, glucose lipoteichoic acid
